Pathway figure: Angiotensin II, transforming growth factorB, and Smad signaling pathways
Paper: Modulation of angiotensin II signaling in the prevention of fibrosis. Amanda M Murphy, et al. Fibrogenesis Tissue Repair. 2015;8:7. PMC4422447, Figure 1
Automatic matches of the figure's words to Homo sapiens gene names (unchecked): LAP, SMAD2, SMAD3, SMAD4, SMAD7

Caption: Angiotensin II, transforming growth factor-β, and Smad signaling pathways. Binding of angiotensin II (AngII) to the angiotensin type 1 receptor (AT1) results in Smad2 and Smad3 phosphorylation via the ERK/p38/MAPK pathway. Activated Smad2 and Smad3 complex with Smad4 and translocate into the nucleus resulting in transcription of target genes including transforming growth factor-β (TGF-β), procollagen I, procollagen III, and fibronectin. AngII-AT1 binding also directly activates TGF-β, which in turn activates Smad signaling in a similar manner. The P-Smad2/3-Smad4 complex induces transcription of Smad7, which has an inhibitory effect on TGF-β by targeting TGF-β receptor I (TGF-βR1) and Smads for ubiquitin-dependent degradation. Smad7 also inhibits NF-κB-driven inflammation via induction of the NF-κB inhibitor, IκBα. Conversely, activation of the AngII type 2 receptor (AT2) signaling has an inhibitory effect on both Smad and MAPK signaling pathways via dephosphorylating actions of phosphotyrosine phosphatase and protein phosphatase 2A. This produces antiproliferative and survival-promoting effects that oppose AT1-mediated fibrotic changes. Green lines indicate positive regulation. Red lines indicate negative regulation. Latent TGF-β binding protein (LTBP), TGF-β receptor 2 (TGF-βIIR), thrombospondin-1 (TSP-1), extracellular signal-relate kinase (ERK), nuclear factor kappa-light-chain-enhancer of activated B cells (NF-κB), inhibitor of kappa B alpha (IκBα), protein serine/threonine phosphatase 2A (PP2A), phosphotyrosine phosphatase (PTP).
